MNXR178575: RXN4KF-20.c

Reaction: oryzalexin D = ent-sandaracopimaradiene-3alpha-ol
Not balanced or not checked.
Compounds:
- oryzalexin D (MNXM146211; chebi:78256), C20H32O2, charge 0, SMILES C=C[C@@]1(C)C=C2[C@@H](CC1)[C@]1(C)CC[C@@H](O)C(C)(C)[C@H]1C[C@@H]2O
- ent-sandaracopimaradiene-3alpha-ol (MNXM511770; seedM:cpd28879)

The same reaction in each source database:
- ModelSEED rxn28858 (RXN4KF-20.c): ent-sandaracopimaradiene-3alpha-ol = 3, 7-Dihydroxy-(+)-sandaracopimaradiene
